LexA regulon
Mesorhizobium sp. BNC1, RegPrecise 3

Biological process: SOS response
Effector: DNA damage
Regulator family: LexA
Regulator locus tag: Meso_1642
Regulog: LexA - Rhizobiales
Regulator type: Transcription factor
Regulation mode: repressor
Size: 19 genes in 15 operons
Method: comparative genomics reconstruction; positions are relative to the first gene's start codon

Regulated operons:
- lexA. Site: GTTCTGGGTTTGTTT at -38 (score 4.9). Genes: lexA (Meso_1642): SOS-response repressor and protease LexA (EC 3.4.21.88).
- uvrA. Site: GTTCGTTCTTTGTTC at -175 (score 5.2). Genes: uvrA (Meso_1396): Excinuclease ABC subunit A.
- PF04055. Site: GTTCTTGATTTGTTC at -77 (score 5.7). Genes: PF04055 (Meso_0704): Radical SAM domain protein.
- ssb. Site: GAACAAAAAAGGAAC at -171 (score 0.9). Genes: ssb (Meso_1397): Single-stranded DNA-binding protein.
- parE. Site: GAACGGAACCGGAAC at -88 (score 0.7). Genes: parE (Meso_1015): Topoisomerase IV subunit B (EC 5.99.1.-).
- uvrD. Site: GTACAAAAAGAAAAC at -54 (score 0.4). Genes: uvrD (Meso_1988): ATP-dependent DNA helicase II.
- rmuC. Site: GTTCACGATTTGATC at -51 (score 5). Genes: rmuC (Meso_0418): DNA recombination protein RmuC.
- mgpS. Site: GAACAAAAACAGAAT at -175 (score 0.4). Genes: mgpS (Meso_3376): ATP-dependent helicase.
- imuA-imuB-dnaE2. Site: GAACAAATAGAGAAC at -52 (score 0.4). Genes: imuA (Meso_3807): Predicted RecA/RadA recombinase; imuB (Meso_3808): DNA polymerase-like protein PA0670; dnaE2 (Meso_3809): DNA polymerase III alpha subunit (EC 2.7.7.7).
- recA. Sites: AAACAAAAAACGAAC at -140 (score 0.6); GAACAAAACGGGTAC at -73 (score 0.9). Genes: recA (Meso_1263): Recombinase A.
- imuA-imuB-dnaE2. Site: GAACATAACAGGAAC at -30 (score 1.2). Genes: imuA (Meso_3265): Predicted RecA/RadA recombinase; imuB (Meso_3264): DNA polymerase-like protein PA0670; dnaE2 (Meso_3263): DNA polymerase III alpha subunit (EC 2.7.7.7).
- xthA. Site: GTTCTGGATTCGTGC at -17 (score 4.5). Genes: xthA (Meso_1686): Exodeoxyribonuclease III (EC 3.1.11.2).
- greA. Site: GTTTTCTTTTTGTGT at -58 (score 4.3). Genes: greA (Meso_2118): Transcription elongation factor GreA.
- dinP. Site: GTTCTTCTTATGTTC at -27 (score 5.3). Genes: dinP (Meso_1344): DNA polymerase IV (EC 2.7.7.7).
- yifB. Site: GTTCTTGATCTGATC at -77 (score 4.9). Genes: yifB (Meso_3583): Conserved hypothetical protein.
